Relations of Homo sapiens RPL15 in Comparative Toxicogenomics Database, through Pathway Commons
This database curates links between chemicals and genes. Its gene-to-gene pairs are inferred by rule, often only because both genes are linked to the same chemical, so the cited papers may not show a direct effect.

RPL15 has its expression controlled by FGF2 [PMID 37664457]; NOG [PMID 27188386].
RPL15 has its state changed by AQP7 [PMID 11972053, 32406909]; AQP9 [PMID 11972053, 19341753, 32406909]; AS3MT [PMID 28537708, 32406909]; CTSL [PMID 23968587, 32406909]; GSTO1 [PMID 16930657, 32406909]; OGA; PNP [PMID 12928150, 19248796, 32406909]; SLCO1B1 [PMID 16479312, 32406909].
RPL15 is affected by (-)-epigallocatechin 3-gallate [PMID 31195006]; 2,4-dibromophenyl 2,4,6-tribromophenyl ether [PMID 31675489]; Arsenic [PMID 35994080]; Bisphenol B [PMID 34186270]; Delta(9)-tetrahydrocannabinol [PMID 32103029]; FR900359 [PMID 37730182]; N(alpha)-methyl-L-tryptophan [PMID 31054353]; Rosiglitazone [PMID 25572481]; acrolein [PMID 32699268]; alpha-pinene [PMID 32699268]; arsenite(3-) [PMID 32406909]; benzene-1,2,4-triol [PMID 17572062]; benzo[a]pyrene diol epoxide I [PMID 19150397]; bisphenol A [PMID 21786754, 25181051, 30903817, 33376534, 37567409]; cannabidiol [PMID 34122009]; carbamazepine [PMID 25979313]; chloropicrin [PMID 26352163]; cobalt dichloride [PMID 17553155]; copper(II) sulfate [PMID 19549813]; diethylstilbestrol [PMID 36621641]; disodium selenite [PMID 18175754]; dorsomorphin [PMID 27188386]; enzyme inhibitor [PMID 23301498]; folic acid [PMID 21867686]; formaldehyde [PMID 27664576].
RPL15 is affected by ivermectin [PMID 32959892]; methylmercury chloride [PMID 28001369]; ozone [PMID 32699268]; quercetin [PMID 21632981]; ribonucleotide; silicon dioxide [PMID 25351596]; sodium arsenite [PMID 30528433]; sunitinib [PMID 31533062]; uranium atom [PMID 15672453]; valproic acid [PMID 17963808, 23179753, 25192806, 25979313, 27188386, 28001369]; volatile organic compound [PMID 32699268].
RPL15 is in a complex with G3BP1.